Pathway: L-arginine biosynthesis
Organism: Salmonella choleraesuis (strain SC-B67)

Class: Amino-acid biosynthesis

Regulator: Arginine repressor, gene argR (SCH_3298), UniProt Q57JA8
  Location: Cytoplasm
  Function: Regulates arginine biosynthesis genes.

Sub-pathway: L-ornithine from N(2)-acetyl-L-ornithine (linear)
Step 1 of 1: Acetylornithine deacetylase, gene argE (SCH_4010), UniProt Q57H96, EC 3.5.1.16
  N(2)-acetyl-L-ornithine + H2O = L-ornithine + acetate [RHEA:15941]
  Cofactors: Zn(2+), Co(2+), glutathione
  Location: Cytoplasm
  Evidence for the pathway: by sequence model

Sub-pathway: L-arginine from L-ornithine and carbamoyl phosphate
Step 3 of 3: Argininosuccinate lyase, gene argH (SCH_4013), UniProt Q57H93, EC 4.3.2.1
  2-(N(omega)-L-arginino)succinate = fumarate + L-arginine [RHEA:24020]
  Location: Cytoplasm
  Evidence for the pathway: by sequence model

Sub-pathway: N(2)-acetyl-L-ornithine from L-glutamate
Step 2 of 4: Acetylglutamate kinase, gene argB (SCH_4012), UniProt Q57H94, EC 2.7.2.8
  N-acetyl-L-glutamate + ATP = N-acetyl-L-glutamyl 5-phosphate + ADP [RHEA:14629]
  Location: Cytoplasm
  Function: Catalyzes the ATP-dependent phosphorylation of N-acetyl-L-glutamate.
  Evidence for the pathway: by sequence model
